Relations of Homo sapiens DOCK4 in Comparative Toxicogenomics Database, through Pathway Commons
Gene-to-gene relations here were derived automatically, often by joining two papers through a shared chemical. They need not mean that one gene acts on the other.

DOCK4 has its expression controlled by NOG [PMID 27188386]; PPARA [PMID 19710929]; TGFB1 [PMID 30165855].
DOCK4 has its state changed by AQP7 [PMID 11972053, 32406909]; AQP9 [PMID 11972053, 19341753, 32406909]; AS3MT [PMID 28537708, 32406909]; CTSL [PMID 23968587, 32406909]; GSTO1 [PMID 16930657, 32406909]; PNP [PMID 12928150, 19248796, 32406909]; SLCO1B1 [PMID 16479312, 32406909].
DOCK4 is affected by (-)-demecolcine [PMID 23649840]; 17beta-estradiol [PMID 30165855]; 17beta-hydroxy-5alpha-androstan-3-one [PMID 29581250]; FR900359 [PMID 37730182]; N(alpha)-methyl-L-tryptophan [PMID 31054353]; Resveratrol [PMID 23557933]; Vincristine [PMID 23649840]; acrolein [PMID 32699268]; aflatoxin B1 [PMID 20106945, 21641981, 22100608, 27153756]; all-trans-retinoic acid [PMID 21934132, 33167477]; alpha-pinene [PMID 32699268]; aristolochic acid A [PMID 33212167]; arsenite(3-) [PMID 32406909]; benzo[a]pyrene [PMID 19770486, 20064835, 20106945, 21569818, 21632981, 21714911 and 3 more]; benzo[a]pyrene diol epoxide I [PMID 19150397, 26238291]; benzo[e]pyrene [PMID 30157460]; bisphenol A [PMID 29097150, 29275510, 30816183, 32145629, 35598803, 36232920]; bisphenol F [PMID 31601247]; caffeine [PMID 35688186]; calcitriol [PMID 16002434]; cisplatin [PMID 27392435]; crocidolite asbestos [PMID 18687144]; cyclosporin A [PMID 25562108, 27989131]; diazinon [PMID 22964155]; disodium selenite [PMID 18175754].
DOCK4 is affected by dorsomorphin [PMID 27188386]; doxorubicin [PMID 29803840]; ethyl methanesulfonate [PMID 23649840]; hydrogen peroxide [PMID 18951874]; ivermectin [PMID 32959892]; kojic acid [PMID 16595896]; methapyrilene [PMID 30157460]; methylmercury chloride [PMID 28001369]; mono(2-ethylhexyl) phthalate [PMID 36695872]; ozone [PMID 32699268]; pirinixic acid [PMID 19710929]; potassium chromate [PMID 22714537]; progesterone [PMID 21795739]; propanal [PMID 26079696]; quercetin [PMID 21632981]; silicon dioxide [PMID 25351596]; sodium dichromate [PMID 17685462]; sulforaphane [PMID 31838189]; tert-butyl hydroperoxide [PMID 15336504]; theophylline [PMID 18951874]; thimerosal [PMID 27188386]; trichostatin A [PMID 24935251, 26272509, 27188386]; valproic acid [PMID 25979313, 26272509, 27188386, 29154799]; volatile organic compound [PMID 32699268]; vorinostat [PMID 26272509, 27188386].
DOCK4 is in a complex with G3BP1.